TTK: innate immunity interactions
Curated in InnateDB. Organism: Homo sapiens.

- SMAD4 interacts with TTK (physical association). tandem affinity purification, epithelial cell, colorectal adenocarcinoma cell line, PMID 17452325